Reactions with no subsystem in an unnamed organism (part 3 of 5)
Subsystem of iMsOB3b (BioModels BIOMD0000001081), a genome-scale metabolic model of an unnamed organism. It holds 823 reactions and 583 genes.

reaction | equation | compartment | EC | gene rule | PMID
orotidine 5  phosphate decarboxylase | H + orotidine 5 phosphate → CO2 + UMP | cytoplasm | 4.1.1.23 | CQW49_RS20620 | -
anthranilate synthase | chorismate + L_glutamine ⇌ anthranilate + L_glutamate + H + pyruvate | cytoplasm | 4.1.3.27 | CQW49_RS20255 and CQW49_RS20340 | -
NADH azoreductase | 2 H + methyl_red + 2 NADH ⇌ N N dimethyl p phenylenediamine + anthranilate + 2 NAD | cytoplasm | - | CQW49_RS14815 | -
anthranilate phosphoribosyltransferase | anthranilate + 5 phosphoribosyl 1 pyrophosphate ⇌ diphosphate + N 5 phospho beta D ribosyl anthranilate | cytoplasm | 2.4.2.18 | CQW49_RS20250 | -
phosphoribosylanthranilate isomerase | N 5 phospho beta D ribosyl anthranilate → 1 2 carboxyphenylamino 1 deoxy D ribulose 5 phosphate | cytoplasm | 5.3.1.24 | CQW49_RS17175 | -
indole 3 glycerol phosphate synthase | 1 2 carboxyphenylamino 1 deoxy D ribulose 5 phosphate + H → indole 3 glycerol phosphate + CO2 + H2O | cytoplasm | 4.1.1.48 | CQW49_RS20245 | -
tryptophan synthase | indole 3 glycerol phosphate + L_serine → D glyceraldehyde 3 phosphate + H2O + L_tryptophan | cytoplasm | - | CQW49_RS17185 and CQW49_RS15455 | -
fructose bisphosphate aldolase | glycerone_phosphate + D glyceraldehyde 3 phosphate ⇌ D fructose 1 6 bisphosphate | cytoplasm | 4.1.2.13 | CQW49_RS18455 | -
fructose 1 6 bisphosphatase | D fructose 1 6 bisphosphate + H2O → D fructose 6 phosphate + phosphate | cytoplasm | 3.1.3.11 | CQW49_RS20835 | -
mannose 6 phosphate isomerase | D fructose 6 phosphate ⇌ D mannose 6 phosphate | cytoplasm | 5.3.1.8 | CQW49_RS21175 | -
phosphomannomutase | D mannose 1 phosphate ⇌ D mannose 6 phosphate | cytoplasm | 5.4.2.8 | CQW49_RS16630 | -
Phosphofructokinase (ppi-dependent | D fructose 6 phosphate + diphosphate ⇌ D fructose 1 6 bisphosphate + H + phosphate | cytoplasm | 2.7.1.90 | MCA1251 | -
Phosphofructokinase | ATP + D fructose 6 phosphate ⇌ ADP + D fructose 1 6 bisphosphate + H | cytoplasm | 2.7.1.11 | - | -
transketolase | D glyceraldehyde 3 phosphate + sedoheptulose 7 phosphate ⇌ D ribose 5 phosphate + D xylulose 5 phosphate | cytoplasm | 2.2.1.1 | CQW49_RS18460 | -
ribose 5 phosphate isomerase | D ribose 5 phosphate ⇌ D ribulose 5 phosphate | cytoplasm | 5.3.1.6 | CQW49_RS14275 | -
3 4 dihydroxy 2 butanone 4 phoshate synthase | D ribulose 5 phosphate → L 3 4 dihydroxybutan 2 one 4 phosphate + formate + H | cytoplasm | 4.1.99.12 | CQW49_RS18150 | -
6 7 dimethyl 8 ribityllumazine synthase | 5 amino 6 ribitylamino 2 4 1H 3H pyrimidinedione + L 3 4 dihydroxybutan 2 one 4 phosphate → 6 7 dimethyl 8 1 D ribityl lumazine + 2 H2O + phosphate | cytoplasm | 2.5.1.78, 2.5.1.9 | CQW49_RS19565 and CQW49_RS19570 | -
riboflavin synthase | 2 6 7 dimethyl 8 1 D ribityl lumazine → 5 amino 6 ribitylamino 2 4 1H 3H pyrimidinedione + riboflavin | cytoplasm | 2.5.1.9 | CQW49_RS19565 and CQW49_RS19570 | -
riboflavin kinase | ATP + riboflavin → ADP + FMN + H | cytoplasm | 2.7.1.26 | CQW49_RS12645 | -
NADPH dependent FMN reductase | FMNH2 + NADP ⇌ FMN + H + NADPH | cytoplasm | 1.5.1.-, 1.5.1.38, 1.5.1.39 | META2_0363 or META1_1214 or META1_4236 or (META1_2232 and META1_2233) or META1_3632 or META1_2380 | -
FMN adenylyltransferase | ATP + FMN + H → FAD + diphosphate | cytoplasm | 2.7.7.2 | CQW49_RS12645 | -
formate tetrahydrofolate ligase | ATP + formate + tetrahydrofolate → 10_formyltetrahydrofolate + ADP + phosphate | cytoplasm | - | CQW49_RS12230 | -
methenyltetrahydrofolate cyclohydrolase | 10_formyltetrahydrofolate + H ⇌ H2O + 5 10 methenyltetrahydrofolate | cytoplasm | 1.5.1.15, 3.5.4.9 | CQW49_RS12250 | -
10 formyltetrahydrofolate L methionyl tRNA fMet  N formyltransferase | 10_formyltetrahydrofolate + L methionyl tRNA Met ⇌ N formylmethionyl tRNA fMet + H + tetrahydrofolate | cytoplasm | 2.1.2.9 | CQW49_RS19195 | -
H4F dependent formaldehyde activating | formaldehyde + tetrahydrofolate → H2O + 5 10 methylenetetrahydrofolate | cytoplasm | - | SP0001 | -
serine hydroxymethyltransferase | glycine + H2O + 5 10 methylenetetrahydrofolate ⇌ L_serine + tetrahydrofolate | cytoplasm | 2.1.2.1 | CQW49_RS06375 | -
tryptophan synthase B | Indole + L_serine → H2O + L_tryptophan | cytoplasm | 4.2.1.122, 4.2.1.20 | CQW49_RS17185 | -
tryptophanyl tRNA synthetase | ATP + tRNA Trp + L_tryptophan → AMP + diphosphate + L tryptophyl tRNA Trp | cytoplasm | 6.1.1.2 | CQW49_RS04345 | -
Tryptophanase (L-tryptophan) | H2O + L_tryptophan → Indole + NH3 + pyruvate | cytoplasm | 4.1.99.1 | b3708 | -
tryptophan synthase A | indole 3 glycerol phosphate ⇌ D glyceraldehyde 3 phosphate + Indole | cytoplasm | - | CQW49_RS15455 | -
glyceraldehyde 3 phosphate dehydrogenase | D glyceraldehyde 3 phosphate + NAD + phosphate ⇌ 3 phospho D glyceroylphosphate + H + NADH | cytoplasm | 1.2.1.12, 1.2.1.59 | CQW49_RS11920 | -
phosphoglycerate kinase | 3 phospho D glycerate + ATP ⇌ 3 phospho D glyceroylphosphate + ADP | cytoplasm | 2.7.2.3 | CQW49_RS11910 | -
bisphosphoglycerate mutase | 3 phospho D glyceroylphosphate ⇌ 2 3 bisphospho D glycerate + H | cytoplasm | 5.4.2.4 | CQW49_RS04790 or CQW49_RS21290 | -
triosephosphate isomerase | D glyceraldehyde 3 phosphate ⇌ glycerone_phosphate | cytoplasm | 5.3.1.1 | CQW49_RS01360 | -
L fuculose 1 phosphate aldolase | L fuculose 1 phosphate ⇌ glycerone_phosphate + S lactaldehyde | cytoplasm | 4.1.2.17 | CQW49_RS04405 | -
glycerol 3 phosphate dehydrogenase | glycerone_phosphate + H + NADPH ⇌ sn glycerol 3 phosphate + NADP | cytoplasm | 1.1.1.94 | CQW49_RS10960 or CQW49_RS11635 | -
phosphatidylglycerophosphate synthetase  n 16 0 | CDP 1 2 dihexadecanoyl glycerol + sn glycerol 3 phosphate ⇌ CMP + H + phosphatidylglycerolphosphate dihexadecanoyl | cytoplasm | 2.7.8.5 | CQW49_RS03705 | -
phosphatidylglycerophosphatase  n 16 0 | H2O + phosphatidylglycerolphosphate dihexadecanoyl ⇌ phosphatidylglycerol dihexadecanoyl + phosphate | cytoplasm | 3.1.3.27 | - | -
Cardiolipin synthase (n-16:0) | CDP 1 2 dihexadecanoyl glycerol + phosphatidylglycerol dihexadecanoyl ⇌ cardiolipin dihexadecanoyl + CMP | cytoplasm | - | CQW49_02865 | -
phosphatidylglycerophosphate synthetase  n 18 1 | CDP 1 2 dioctadec 9 enoyl glycerol + sn glycerol 3 phosphate ⇌ CMP + H + phosphatidylglycerolphosphate dioctadec 9 enoyl | cytoplasm | 2.7.8.5 | CQW49_RS03705 | -
phosphatidylglycerophosphatase  n 18 1 | H2O + phosphatidylglycerolphosphate dioctadec 9 enoyl ⇌ phosphatidylglycerol dioctadec 9 enoyl + phosphate | cytoplasm | 3.1.3.27 | - | -
Cardiolipin synthase (n-18:1) | CDP 1 2 dioctadec 9 enoyl glycerol + phosphatidylglycerol dioctadec 9 enoyl ⇌ cardiolipin dioctadec 9 enoyl + CMP | cytoplasm | - | CQW49_02865 | -
phosphatidylglycerophosphate synthetase  n 18 0 | CDP 1 2 dioctadecanoyl glycerol + sn glycerol 3 phosphate ⇌ CMP + H + phosphatidylglycerolphosphate dioctadecanoyl | cytoplasm | 2.7.8.5 | CQW49_RS03705 | -
phosphatidylglycerophosphatase  n 18 0 | H2O + phosphatidylglycerolphosphate dioctadecanoyl ⇌ phosphatidylglycerol dioctadecanoyl + phosphate | cytoplasm | 3.1.3.27 | - | -
Cardiolipin synthase (n-18:0) | CDP 1 2 dioctadecanoyl glycerol + phosphatidylglycerol dioctadecanoyl ⇌ cardiolipin dioctadecanoyl + CMP | cytoplasm | - | CQW49_02865 | -
glycerol 3 phosphate synthetase  n 16 0 | sn glycerol 3 phosphate + hexadecanoyl_phosphate → 1 hexadecanoyl sn glycerol 3 phosphate + phosphate | cytoplasm | - | CQW49_RS01070 | -
lysophosphatidic acid acyltransferase  n 16 0 | 1 hexadecanoyl sn glycerol 3 phosphate + hexadecanoyl acyl carrier protein → acyl carrier protein + 1 2 dihexadecanoyl sn glycerol 3 phosphate | cytoplasm | 2.3.1.51 | CQW49_RS01985 or CQW49_RS09975 | -
CDP diacylglycerol synthetase  n 16 0 | CTP + H + 1 2 dihexadecanoyl sn glycerol 3 phosphate → CDP 1 2 dihexadecanoyl glycerol + diphosphate | cytoplasm | 2.7.7.41 | CQW49_RS00450 | -
phosphatidylserine synthase  n 16 0 | CDP 1 2 dihexadecanoyl glycerol + L_serine ⇌ CMP + H + phosphatidyl L serine dihexadecanoyl | cytoplasm | 2.7.8.8 | CQW49_RS03340 | -
phosphatidylserine decarboxylase  n 16 0 | H + phosphatidyl L serine dihexadecanoyl → CO2 + phosphatidylethanolamine dihexadecanoyl | cytoplasm | 4.1.1.65 | CQW49_RS03335 | -
glycerol 3 phosphate synthetase  n 18 0 | sn glycerol 3 phosphate + octadecanoyl_phosphate → 1 octadecanoyl sn glycerol 3 phosphate + phosphate | cytoplasm | - | CQW49_RS01070 | -
lysophosphatidic acid acyltransferase  n 18 0 | 1 octadecanoyl sn glycerol 3 phosphate + octadecanoyl acyl carrier protein → acyl carrier protein + 1 2 dioctadecanoyl sn glycerol 3 phosphate | cytoplasm | 2.3.1.51 | CQW49_RS01985 or CQW49_RS09975 | -
CDP diacylglycerol synthetase  n 18 0 | CTP + H + 1 2 dioctadecanoyl sn glycerol 3 phosphate → CDP 1 2 dioctadecanoyl glycerol + diphosphate | cytoplasm | 2.7.7.41 | CQW49_RS00450 | -
phosphatidylserine synthase  n 18 0 | CDP 1 2 dioctadecanoyl glycerol + L_serine ⇌ CMP + H + phosphatidyl L serine dioctadecanoyl | cytoplasm | 2.7.8.8 | CQW49_RS03340 | -
phosphatidylserine decarboxylase  n 18 0 | H + phosphatidyl L serine dioctadecanoyl → CO2 + phosphatidylethanolamine dioctadecanoyl | cytoplasm | 4.1.1.65 | CQW49_RS03335 | -
glycerol 3 phosphate synthetase  n 18 1 | sn glycerol 3 phosphate + octadec 9 enoyl phosphate → 1 octadec 9 enoyl sn glycerol 3 phosphate + phosphate | cytoplasm | - | CQW49_RS01070 | -
lysophosphatidic acid acyltransferase  n 18 1 | 1 octadec 9 enoyl sn glycerol 3 phosphate + octadec 9 enoyl acyl carrier protein → acyl carrier protein + 1 2 dioctadec 9 enoyl sn glycerol 3 phosphate | cytoplasm | 2.3.1.51 | CQW49_RS01985 or CQW49_RS09975 | -
CDP diacylglycerol synthetase  n 18 1 | CTP + H + 1 2 dioctadec 9 enoyl sn glycerol 3 phosphate → CDP 1 2 dioctadec 9 enoyl glycerol + diphosphate | cytoplasm | 2.7.7.41 | CQW49_RS00450 | -
phosphatidylserine synthase  n 18 1 | CDP 1 2 dioctadec 9 enoyl glycerol + L_serine ⇌ CMP + H + phosphatidyl L serine dioctadec 9 enoyl | cytoplasm | 2.7.8.8 | CQW49_RS03340 | -
phosphatidylserine decarboxylase  n 18 1 | H + phosphatidyl L serine dioctadec 9 enoyl → CO2 + phosphatidylethanolamine dioctadec 9 enoyl | cytoplasm | 4.1.1.65 | CQW49_RS03335 | -
quinolinate synthetase | glycerone_phosphate + a_iminosuccinate → 2 H2O + phosphate + quinolinate | cytoplasm | 2.5.1.72 | CQW49_RS10345 | -
quinolinate phosphoribosyltransferase | 2 H + 5 phosphoribosyl 1 pyrophosphate + quinolinate → CO2 + nicotinate_mononucleotide + diphosphate | cytoplasm | 2.4.2.19 | CQW49_RS10330 | -
nicotinate nucleotide  dimethylbenzimidazole phosphoribosyltransferase | dimethylbenzimidazole + nicotinate_mononucleotide → a ribazole 5 P + H + nicotinate | cytoplasm | 2.4.2.21 | CQW49_RS02445 | -
cobalamin 5  phosphate synthase | a ribazole 5 P + adenosylcobinamide_GDP → adenosylcobalamin 5 phosphate + GMP + H | cytoplasm | - | CQW49_RS08885 | -
adenosylcobalamine 5  phosphate phosphatase | adenosylcobalamin 5 phosphate + H2O → coenzyme_B12 + phosphate | cytoplasm | - | - | -
cobalamin synthase | adenosylcobinamide_GDP + a_ribazole ⇌ coenzyme_B12 + GMP + H | cytoplasm | - | CQW49_RS08885 | -
GMP synthetase  ammonia dependent | AMP + GMP + 2 H + diphosphate → ATP + NH3 + XMP | cytoplasm | 6.3.5.2 | CQW49_RS20850 | -
5  nucleotidase  GMP | GMP + H2O ⇌ guanosine + phosphate | cytoplasm | 3.1.3.5 | CQW49_RS02195 | -
guanylate kinase | ATP + GMP → ADP + GDP | cytoplasm | 2.7.4.8 | CQW49_RS17760 | -
a ribazole 5  phosphate phosphatase | a ribazole 5 P + H2O → phosphate + a_ribazole | cytoplasm | 3.1.3.73 | - | -
nicotinate phosphoribosyltransferase | nicotinate_mononucleotide + diphosphate ⇌ H + nicotinate + 5 phosphoribosyl 1 pyrophosphate | cytoplasm | - | CQW49_12035 | -
ATP phosphoribosyltransferase | ATP + 5 phosphoribosyl 1 pyrophosphate → diphosphate + phosphoribosyl_ATP | cytoplasm | - | CQW49_RS02690 | -
phosphoribosyl ATP pyrophosphatase | H2O + phosphoribosyl_ATP → H + diphosphate + phosphoribosyl_AMP | cytoplasm | 3.6.1.31 | CQW49_RS07645 | -
phosphoribosyl AMP cyclohydrolase | H2O + phosphoribosyl_AMP → phosphoribosylformimino AICAR phosphate | cytoplasm | 3.5.4.19 | CQW49_RS20180 | -
N  5  phospho L ribosyl formimino  5 amino 1  5  phosphoribosyl  4 imidazolecarboxamide isomerase | phosphoribosylformimino AICAR phosphate → phosphoribulosylformimino AICAR phosphate | cytoplasm | 5.3.1.16 | CQW49_RS07625 or CQW49_13470 | -
imidazole glycerol phosphate synthase | L_glutamine + phosphoribulosylformimino AICAR phosphate → aminoimidazole carboxamide ribonucleotide + D erythro imidazole glycerol phosphate + L_glutamate + H | cytoplasm | 2.4.2.-, 4.1.3.-, 4.3.2. | CQW49_RS07620 and CQW49_RS07640 | -
5  phosphoribosyl 4  N succinocarboxamide  5 aminoimidazole lyase | 5 phosphoribosyl 4 N succinocarboxamide 5 aminoimidazole ⇌ aminoimidazole carboxamide ribonucleotide + fumarate | cytoplasm | 4.3.2.2 | CQW49_RS16840 | -
adenylosuccinate lyase | adenylo_succinate ⇌ AMP + fumarate | cytoplasm | 4.3.2.2 | CQW49_RS16840 | -
imidazoleglycerol phosphate dehydratase | D erythro imidazole glycerol phosphate → H2O + imidazol acetol phosphate | cytoplasm | 4.2.1.19 | CQW49_RS07610 | -
glutamate racemase | L_glutamate ⇌ D_glutamate | cytoplasm | 5.1.1.3 | CQW49_RS11210 | -
NMN synthetase | H + nicotinamide + 5 phosphoribosyl 1 pyrophosphate → beta-nicotinamide D-ribonucleotide + diphosphate | cytoplasm | 2.4.2.12 | WP_003615645_1 | -
nicotinate nucleotide adenylyltransferase | ATP + H + nicotinate_mononucleotide → nicotinate adenine dinucleotide + diphosphate | cytoplasm | 2.7.7.1, 2.7.7.18 | CQW49_RS15725 | -
lactaldehyde dehydrogenase | H2O + S lactaldehyde + NAD → 2 H + S lactate + NADH | cytoplasm | - | CQW49_RS11455 | -
acetolactate synthase | H + 2 pyruvate ⇌ 2_acetolactate + CO2 | cytoplasm | 2.2.1.6 | CQW49_RS06830 and CQW49_RS06825 | -
2 acetolactate reductoisomerase | 2_acetolactate + H + NADPH ⇌ 2 3 dihydroxy isovalerate + NADP | cytoplasm | 1.1.1.383, 1.1.1.86 | CQW49_RS06810 | -
2 3 dihydroxy isovalerate dehydratase | 2 3 dihydroxy isovalerate ⇌ 3 methyl 2 oxobutanoate + H2O | cytoplasm | 4.2.1.9 | CQW49_RS03915 | -
2 aceto 2 hydroxy butyrate synthase | 2_oxobutanoate + H + pyruvate → 2 aceto 2 hydroxy butyrate + CO2 | cytoplasm | 2.2.1.6 | CQW49_RS06830 and CQW49_RS06825 | -
2 aceto 2 hydroxy butyrate reductoisomerase | 2 aceto 2 hydroxy butyrate + H + NADPH ⇌ 2 3 dihydroxy 3 methylvalerate + NADP | cytoplasm | 1.1.1.86 | CQW49_RS06810 | -
2 3 dihydroxy 3 methylvalerate dehydratase | 2 3 dihydroxy 3 methylvalerate → 2 keto 3 methyl valerate + H2O | cytoplasm | 4.2.1.9 | CQW49_RS03915 | -
dihydrodipicolinate synthase | L aspartate 4 semialdehyde + pyruvate ⇌ dihydrodipicolinate + 2 H2O + H | cytoplasm | - | CQW49_RS15430 or CQW49_RS13435 | -
dihydrodipicolinate reductase | dihydrodipicolinate + H + NADPH → NADP + tetrahydrodipicolinate | cytoplasm | 1.3.1.26 | CQW49_RS21295 | -
2 3 4 5 tetrahydropyridine 2 carboxylate N succinyltransferase | H2O + succinyl_CoA + tetrahydrodipicolinate ⇌ CoA + N succinyl 2 amino 6 ketopimelate | cytoplasm | 2.3.1.117 | CQW49_RS16605 | -
Phosphoenolpyruvate synthase | ATP + H2O + pyruvate → AMP + 2 H + phosphoenolpyruvate + phosphate | cytoplasm | 2.7.9.2 | b1702 | -
phosphoenolpyruvate carboxylase | CO2 + H2O + phosphoenolpyruvate → H + oxaloacetate + phosphate | cytoplasm | 4.1.1.31 | CQW49_05095 or CQW49_RS12265 | -
malate dehydrogenase | S malate + NAD ⇌ H + NADH + oxaloacetate | cytoplasm | 1.1.1.299, 1.1.1.37 | CQW49_RS19015 | -
5 enolpyruvylshikimate 3 phosphate synthetase | phosphoenolpyruvate + shikimate 3 phosphate ⇌ 5 enolpyruvylshikimate 3 phosphate + phosphate | cytoplasm | - | CQW49_RS09945 | -
chorismate synthase | 5 enolpyruvylshikimate 3 phosphate → chorismate + phosphate | cytoplasm | 4.2.3.5 | CQW49_RS19520 | -
chorismate mutase | chorismate ⇌ prephenate | cytoplasm | 5.4.99.5 | META1_0478 | -
prephenate dehydrogenase | NAD + prephenate → 4_hydroxyphenylpyruvate + CO2 + NADH | cytoplasm | 1.3.1.12 | META1_0478 | -
4 Hydroxyphenylpyruvateoxygen oxidoreductase | 4_hydroxyphenylpyruvate + O2 → CO2 + Homogentisate | cytoplasm | 1.13.11.27 | WP_003608727_1 | -
Homogentisateoxygen 1 2 oxidoreductase  decyclizing | Homogentisate + O2 → 4 maleyl acetoacetate + H | cytoplasm | 1.13.11.5 | WP_003608729_1 | -
maleylacetoacetate isomerase | 4 maleyl acetoacetate → 4 fumaryl acetoacetate | cytoplasm | 5.2.1.2 | CQW49_RS05660 | -
prephenate dehydratase | H + prephenate ⇌ CO2 + H2O + phenylpyruvate | cytoplasm | 4.2.1.51, 4.2.1.91 | CQW49_RS04595 | -
2 amino 2 deoxyisochorismate synthase | chorismate + L_glutamine → 2 amino 2 deoxyisochorismate + L_glutamate | cytoplasm | - | - | -
2 amino 2 deoxyisochorismate hydrolase | 2 amino 2 deoxyisochorismate + H2O → pyruvate + trans 2 3 dihydro 3 hydroxyanthranilate | cytoplasm | - | - | -
trans 2 3 dihydro 3 hydroxy anthranilate isomerase | trans 2 3 dihydro 3 hydroxyanthranilate → 2 3 dihydro 3 hydroxy anthranilate | cytoplasm | - | CQW49_RS06795 | -
chorismate lyase | chorismate → 4_hydroxybenzoate + pyruvate | cytoplasm | 4.1.3.40 | - | -
enolase | 2 phospho D glycerate ⇌ H2O + phosphoenolpyruvate | cytoplasm | 4.2.1.11 | CQW49_RS08635 | -
serine tRNA synthetase | ATP + L_serine + tRNA Ser → AMP + diphosphate + L seryl tRNA Ser | cytoplasm | 6.1.1.11 | CQW49_RS02200 | -
methionine synthase reversible | 5_methyltetrahydrofolate + L_homocysteine ⇌ H + L_methionine + tetrahydrofolate | cytoplasm | - | CQW49_RS19115 | -
methionine adenosyltransferase | ATP + H2O + L_methionine → S adenosyl L methionine + phosphate + diphosphate | cytoplasm | 2.5.1.6 | CQW49_RS04855 | -
hydroxyneurosporene methyltransferase 2 | S adenosyl L methionine + hydroxyneurosporene → S adenosyl L homocysteine + H + methoxyneurosporene | cytoplasm | - | CQW49_RS13370 | -
hydroxyneurosporene methyltransferase 4 | S adenosyl L methionine + 3 4 dihydrorhodovibrin → 3 4 3 4 tetrahydrospirilloxanthin + S adenosyl L homocysteine + H | cytoplasm | - | CQW49_RS13370 | -
methylation | S adenosyl L methionine + demethylated methyl acceptor → S adenosyl L homocysteine + H + methylated methyl acceptor | cytoplasm | - | - | -
hydroxyneurosporene methyltransferase 1 | S adenosyl L methionine + demethylspheroidene → S adenosyl L homocysteine + H + spheroidene | cytoplasm | - | CQW49_RS13370 | -
7 8 diaminopelargonic acid synthetase | 7 keto 8 aminopelargonate + S adenosyl L methionine → S adenosyl 4 methylthio 2 oxobutanoate + 7 8 diaminopelargonate | cytoplasm | 2.6.1.62 | CQW49_RS01850 | -
dethiobiotin synthetase | ATP + CO2 + 7 8 diaminopelargonate → ADP + dethiobiotin + 3 H + phosphate | cytoplasm | - | CQW49_RS01855 | -
biotin synthase | sulfurated sulfur donor + 2 S adenosyl L methionine + dethiobiotin → biotin + 2 5 deoxyadenosine + 2 H + 2 L_methionine + unsulfurated sulfur acceptor | cytoplasm | - | CQW49_RS05070 | -
Biotin acetyl CoA carboxylase ligase | ATP + biotin + H → biotinyl-5'-AMP + diphosphate | cytoplasm | 6.2.1.11, 6.3.4.10, 6.3.4.11 | MCA1781 | -
thiamine biosynthesis protein thiC | 5 aminoimidazole ribonucleotide + S adenosyl L methionine ⇌ hydroxymethylpyrimidine_phosphate + 5 deoxyadenosine + L_methionine | cytoplasm | - | CQW49_RS04945 | -
phosphohydroxymethylpyrimidine kinase | hydroxymethylpyrimidine_phosphate + ATP → 4 amino 5 hydroxymethyl 2 methylpyrimidine pyrophosphate + ADP | cytoplasm | 2.7.4.7 | CQW49_RS13145 | -
thiamine phosphate synthase | 4 amino 5 hydroxymethyl 2 methylpyrimidine pyrophosphate + 4 methyl 5 b hydroxyethyl thiazole phosphate + H → diphosphate + thiamine_phosphate | cytoplasm | 2.5.1.3 | CQW49_RS14290 | -
thiamine monophosphate kinase | ATP + thiamine_phosphate → ADP + thiamine_diphosphate | cytoplasm | - | CQW49_RS19555 | -
hydroxymethylpyrimidine kinase | hydroxymethylpyrimidine + ATP ⇌ hydroxymethylpyrimidine_phosphate + ADP + H | cytoplasm | 2.7.1.49 | CQW49_RS13145 | -
methionyl tRNA synthetase | ATP + L_methionine + tRNA Met → AMP + L methionyl tRNA Met + diphosphate | cytoplasm | 6.1.1.10 | META1_4578 | -
sulfur donor activation | H2S + unsulfurated sulfur acceptor → sulfurated sulfur donor | cytoplasm | - | - | -
molybdopterin synthase activations | sulfurated sulfur donor + molybdopterin_synthase → 2 H + sulfurated molybdopterin synthase + unsulfurated sulfur acceptor | cytoplasm | - | - | -
molybdopterin synthase sulfurylase | 2 sulfurated molybdopterin synthase + precursor_Z → 2 molybdopterin_synthase + molybdopterin | cytoplasm | - | CQW49_RS16100 or (CQW49_RS03710 and CQW49_RS03715) | -
molybdopterin adenylyltransferase | ATP + H + molybdopterin → molybdopterin_AMP + diphosphate | cytoplasm | 2.7.7.75 | - | -
molybdenum  molybdopterin ligase | H + molybdate + molybdopterin_AMP → AMP + H2O + molybdenum_cofactor | cytoplasm | - | CQW49_20165 | -
molybdopterin guanine dinucleotide synthase | GTP + H + molybdenum_cofactor ⇌ molybdopterin guanine dinucleotide + diphosphate | cytoplasm | - | CQW49_RS12195 or CQW49_00915 | -
Molybdopterin cytidine dinucleotide synthase | CTP + H + molybdenum_cofactor → Molybdopterin cytosine dinucleotide + diphosphate | cytoplasm | - | b2877 | -
S adenosylmethionine decarboxylase | S adenosyl L methionine + H → S adenosylmethioninamine + CO2 | cytoplasm | - | - | -
uroporphyrin III C methyltransferase 2 | S adenosyl L methionine + precorrin_1 → S adenosyl L homocysteine + precorrin_2 | cytoplasm | - | CQW49_RS21270 | -
precorrin 2 dehydrogenase | precorrin_2 + NAD ⇌ H + NADH + sirohydrochlorin | cytoplasm | 1.3.1.76 | CQW49_RS21270 | -
sirohydrochlorin ferrochelatase | Fe2 + sirohydrochlorin ⇌ 3 H + siroheme | cytoplasm | 4.99.1.4 | CQW49_RS21270 | -
S  adenosylmethionine 2 DMK methyltransferase | demethylmenaquinone_8 + S adenosyl L methionine → S adenosyl L homocysteine + H + menaquinone_8 | cytoplasm | - | CQW49_RS18490 | -
Lipoate synthase | [4Fe-4S] iron-sulfur cluster + 2 S adenosyl L methionine + H + NAD + Octanoate (protein bound) → [2Fe-2S] iron-sulfur cluster + 2 5'-deoxyadenosine + 2 Fe2 + Lipoate (protein bound) + 2 L-methionine zwitterion + NADH | cytoplasm | - | MCA0110 | -
ferrochelatase | Fe2 + protoporphyrin_IX ⇌ 2 H + protoheme_IX | cytoplasm | 4.99.1.1 | CQW49_RS13565 | -
heme d synthase | H2O2 + protoheme_IX ⇌ 2 H + heme_d | cytoplasm | - | META1_3421 | -
Methionine g lyase | H2O + L-methionine zwitterion → 2_oxobutanoate + Methanethiol + NH3 | cytoplasm | 4.4.1.11 | WP_003614801_1 | -
Oxygen Independent coproporphyrinogen-III oxidase | 2 S adenosyl L methionine + coproporphyrinogen_III → 2 CO2 + 2 5'-deoxyadenosine + 2 L-methionine zwitterion + Protoporphyrinogen_IX | cytoplasm | 1.3.98.3, 1.3.99.22 | MCA0115 | -
protoporphyrinogen IX oxidase | 1.5 O2 + Protoporphyrinogen_IX → 3 H2O + protoporphyrin_IX | cytoplasm | 1.3.3.4 | - | -
phosphoribosylglycinamide formyltransferase | 10_formyltetrahydrofolate + 5 phospho ribosyl glycineamide ⇌ 5 phosphoribosyl N formylglycineamide + H + tetrahydrofolate | cytoplasm | 2.1.2.2 | CQW49_RS01375 | -
phosphoribosylformylglycinamide synthetase | ATP + 5 phosphoribosyl N formylglycineamide + L_glutamine + H2O → ADP + 5 phosphoribosyl N formylglycineamidine + L_glutamate + H + phosphate | cytoplasm | 6.3.5.3 | CQW49_RS11430 or CQW49_RS11955 | -
phosphoribosylaminoimidazole synthetase | ATP + 5 phosphoribosyl N formylglycineamidine → ADP + 5 aminoimidazole ribonucleotide + 2 H + phosphate | cytoplasm | 6.3.3.1 | CQW49_RS01380 | -
phosphoribosylaminoimidazole carboxylase | 5 aminoimidazole ribonucleotide + CO2 ⇌ 4 carboxyaminoimidazole ribonucleotide + H | cytoplasm | 4.1.1.21 | CQW49_RS21000 and CQW49_RS21005 | -
phosphoribosylaminoimidazole succinocarboxamide synthetase | 4 carboxyaminoimidazole ribonucleotide + L_aspartate + ATP → 5 phosphoribosyl 4 N succinocarboxamide 5 aminoimidazole + ADP + H + phosphate | cytoplasm | - | CQW49_RS19235 | -
5 10 methylenetetrahydrofolate reductase | 2 H + 5 10 methylenetetrahydrofolate + NADPH ⇌ 5_methyltetrahydrofolate + NADP | cytoplasm | 1.5.1.20 | CQW49_RS19120 | -
Thymidylate synthase (FAD dependent) | dUMP + H + 5 10 methylenetetrahydrofolate + NADPH → dTMP + NADP + tetrahydrofolate | cytoplasm | 2.1.1.148 | WP_003614320_1 | -
thymidylate kinase | ATP + dTMP → ADP + dTDP | cytoplasm | 2.7.4.12, 2.7.4.13, 2.7.4.9 | CQW49_RS01325 | -
dTDP kinase | ATP + dTDP → ADP + dTTP | cytoplasm | 2.7.4.6 | META1_1990 | -
glucose 1 phosphate thymidylyltransferase | dTTP + D glucose 1 phosphate + H ⇌ dTDP_glucose + diphosphate | cytoplasm | 2.7.7.24 | CQW49_RS06240 | -
dTDP glucose 4 6 dehydratase | dTDP_glucose ⇌ dTDP 4 dehydro 6 deoxy D glucose + H2O | cytoplasm | 4.2.1.46 | CQW49_RS06255 | -
dTDP 4 dehydrorhamnose 3 5 epimerase | dTDP 4 dehydro 6 deoxy D glucose ⇌ dTDP 4 dehydro 6 deoxy L mannose | cytoplasm | 5.1.3.13 | CQW49_RS06250 | -
dTDP 4 dehydrorhamnose reductase | dTDP 4 dehydro 6 deoxy L mannose + H + NADPH ⇌ dTDP a L rhamnose + NADP | cytoplasm | 1.1.1.133 | CQW49_RS06245 | -
Biomass flux   L rhamnose | dTDP a L rhamnose + H2O → dTDP + H + L_rhamnose | cytoplasm | - | - | -
deoxynucleoside triphosphate pyrophosphohydrolase  dTTP | dTTP + H2O → dTMP + H + diphosphate | cytoplasm | 3.6.1.19, 3.6.1.9 | CQW49_RS11150 | -
formate dehydrogenase | formate + NAD ⇌ CO2 + NADH | cytoplasm | - | CQW49_RS16655 and CQW49_RS16670 and (CQW49_RS16665 or CQW49_16125) and CQW49_RS16675 | -
GTP cyclohydrolase I | GTP + H2O ⇌ 7 8 dihydroneopterin triphosphate + formate | cytoplasm | 3.5.4.16 | CQW49_RS20185 or CQW49_RS16320 | -
dihydroneopterin triphosphate pyrophosphohydrolase | 7 8 dihydroneopterin triphosphate + H2O → dihydroneopterin_phosphate + H + diphosphate | cytoplasm | 3.6.1.67 | - | -
dihydroneopterin monophosphate dephosphorylase | dihydroneopterin_phosphate + H2O ⇌ 7 8 dihydro D neopterin + phosphate | cytoplasm | 3.6.1, 3.6.1.- | - | -
dihydroneopterin aldolase | 7 8 dihydro D neopterin ⇌ 6 hydroxymethyl 7 8 dihydropterin + glycolaldehyde | cytoplasm | - | META1_1744 | -
2 amino 4 hydroxy 6 hydroxymethyldihydropteridine pyrophosphokinase | 6 hydroxymethyl 7 8 dihydropterin + ATP → 6 hydroxymethyl dihydropterin diphosphate + AMP + H | cytoplasm | 2.7.6.3 | CQW49_RS10290 | -
glycolaldehyde dehydrogenase | glycolaldehyde + H2O + NAD → glycolate + 2 H + NADH | cytoplasm | - | CQW49_RS11455 | -
6 pyruvoyl tetrahydrobiopterin synthase | 7 8 dihydroneopterin triphosphate → 6 pyruvoyl tetrahydropterin + triphosphate | cytoplasm | 4.2.3.12 | CQW49_RS17820 | -
triphosphate phosphohydrolase  inferred from gap | H2O + triphosphate → H + phosphate + diphosphate | cytoplasm | 3.6.1.25 | - | -
D ribulose 5 phosphate 3 epimerase | D ribulose 5 phosphate ⇌ D xylulose 5 phosphate | cytoplasm | 5.1.3.1 | CQW49_RS18445 | -
phosphoribulokinase | ATP + D ribulose 5 phosphate ⇌ ADP + H + D ribulose 1 5 bisphosphate | cytoplasm | - | CQW49_RS18465 | -